glycolate dehydrogenase FAD-binding subunit
KEGG ortholog K11472
Symbol: glcE
EC: 1.1.99.14

Reactions catalysed:
* Glycolate + Oxygen <=> Glyoxylate + Hydrogen peroxide (R00475)
* Glycolate + Acceptor <=> Glyoxylate + Reduced acceptor (R00476)

Pathways:
* Glyoxylate and dicarboxylate metabolism (map00630)
* Metabolic pathways (map01100)
* Biosynthesis of secondary metabolites (map01110)
* Microbial metabolism in diverse environments (map01120)

Functional classification:
* Enzymes > 1. Oxidoreductases > 1.1  Acting on the CH-OH group of donors > 1.1.99  With unknown physiological acceptors > 1.1.99.14  glycolate dehydrogenase

Genes in model organisms:
* Escherichia coli K-12 MG1655: glcE
* Pseudomonas aeruginosa PAO1: glcE
* Synechocystis sp. PCC 6803: glcE

Cross-references:
* COG: COG0277
* GO: 0019154

References:
* Lord JM. Glycolate oxidoreductase in Escherichia coli. Biochim Biophys Acta 267:227-37 (1972) PMID:4557653
* Pellicer MT et al. glc locus of Escherichia coli: characterization of genes encoding the subunits of glycolate oxidase and the glc regulator protein. J Bacteriol 178:2051-9 (1996) PMID:8606183
